iCHOv1: CYP METABOLISM
Organism: Cricetulus griseus
2 reactions and 2 genes.

reaction | equation | compartment | EC | gene rule | PMID
EPOH: Epoxide hydrolase | H2O + Naphthalene epoxide -> 1,2-Dihydronaphthalene-1,2-diol | cytosol | - | LOC100758590 | -
DHDDH: Dihydrodiol dehydrogenase | 1,2-Dihydronaphthalene-1,2-diol + NADP+ -> NADPH + Naphthalene-1,2-diol | cytosol | 1.1.1.50, 1.3.1.20 | Dhdh | -

Genes: Dhdh, LOC100758590